Ethylmaleimide
Rattus norvegicus, Comparative Toxicogenomics Database, MeSH D005033

Ethylmaleimide results in decreased activity of protein:
- Acsl4 (PMID 11319222)
- Idh1 (PMID 8486157)
- Vkorc1 (PMID 2319331)

Ethylmaleimide results in decreased transport of protein:
- Alb (PMID 15897811)

Ethylmaleimide binds to protein:
- Vdac1 (PMID 20192921)

Interactions in context:
- Ethylmaleimide inhibits the reaction [ATP8B1 protein results in increased transport of Phosphatidylserines] (PMID 11584374)
- isocitric acid inhibits the reaction [Ethylmaleimide results in decreased activity of IDH1 protein] (PMID 8486157)
- NADP promotes the reaction [Ethylmaleimide results in decreased activity of IDH1 protein] (PMID 8486157)
- Ethylmaleimide inhibits the reaction [Clozapine results in decreased expression of TH protein] (PMID 15983997)
- Dithiothreitol promotes the reaction [Ethylmaleimide results in decreased activity of VKORC1 protein] (PMID 2319331)

Effects on cell and tissue processes:
- Ethylmaleimide inhibits the reaction [geraniol results in increased negative regulation of response to ethanol], in Stomach (PMID 24337826)
- Ethylmaleimide inhibits the reaction [spermine nitric oxide complex inhibits the reaction [Atractyloside results in increased positive regulation of mitochondrial depolarization]], in Myocytes, Cardiac, Cells, Cultured (PMID 22226756)
- Ethylmaleimide inhibits the reaction [spermine nitric oxide complex results in increased positive regulation of mitochondrial depolarization], in Myocytes, Cardiac, Cells, Cultured (PMID 22226756)
- Ethylmaleimide inhibits the reaction [spermine nitric oxide complex inhibits the reaction [Atractyloside results in increased positive regulation of mitochondrial membrane permeability]], in Myocytes, Cardiac, Cells, Cultured (PMID 22226756)
- Ethylmaleimide inhibits the reaction [spermine nitric oxide complex results in increased positive regulation of mitochondrial membrane permeability], in Myocytes, Cardiac, Cells, Cultured (PMID 22226756)
- Ethylmaleimide results in increased positive regulation of response to ethanol, in Stomach (PMID 24337826)
